beta-carboline-3-carboxylic acid methyl ester
Mus musculus, Comparative Toxicogenomics Database, MeSH C036150

Interactions in context:
- GABRG2 protein mutant form binds to beta-carboline-3-carboxylic acid methyl ester (PMID 10880692)
